MNXR170531: ATP:4-hydroxytryptamine 4-phosphotransferase

Reaction: norbaeocystin + H(+) + ADP = 4-hydroxytryptamine + ATP
Mass and charge balanced.
EC numbers: 2.7.1.222 (4-hydroxytryptamine kinase)

The same reaction in each source database:
- KEGG R11933 (ATP:4-hydroxytryptamine 4-phosphotransferase): ATP + 4-Hydroxytryptamine <=> ADP + Norbaeocystin
- MetaCyc RXN-19090: ATP + 4-hydroxytryptamine => ADP + norbaeocystin + H+
- Rhea 55564: 4-hydroxytryptamine + ATP = norbaeocystin + ADP + H(+)
- ModelSEED rxn44986: ATP + 4-hydroxytryptamine = ADP + H+ + 4-hydoxytryptamine 4-phosphate
